6-hydroxy-5-((p- sulfophenyl)azo)-2-naphthalenesulfonic acid disodium salt (part 1 of 2)
Rattus norvegicus, Comparative Toxicogenomics Database, MeSH C005842

6-hydroxy-5-((p- sulfophenyl)azo)-2-naphthalenesulfonic acid disodium salt results in increased expression of protein:
- Casp4, Ctnnb1, Gsdmd, Il18, Il1b, Nlrp3, Pycard, Tlr4 (PMID 38490351)
- Gpt (PMID 30280050)

6-hydroxy-5-((p- sulfophenyl)azo)-2-naphthalenesulfonic acid disodium salt results in decreased expression of protein:
- Cldn11, Gja1, Ocln (PMID 37071259)
- Cdh1, Tff3 (PMID 38490351)
- Bcl2 (PMID 30280050)

6-hydroxy-5-((p- sulfophenyl)azo)-2-naphthalenesulfonic acid disodium salt results in decreased expression of mRNA:
- Cldn11, Gja1, Ocln (PMID 37071259)
- Gpx1 (PMID 38992260)

6-hydroxy-5-((p- sulfophenyl)azo)-2-naphthalenesulfonic acid disodium salt results in decreased activity of protein:
- Ache, Cat, Gsr (PMID 38489857)

6-hydroxy-5-((p- sulfophenyl)azo)-2-naphthalenesulfonic acid disodium salt results in increased expression of mRNA:
- Gpx1, Sod1 (PMID 25183945)
- Cat (PMID 38992260)

6-hydroxy-5-((p- sulfophenyl)azo)-2-naphthalenesulfonic acid disodium salt results in increased activity of protein:
- Alpl, Gpt (PMID 25183945)

6-hydroxy-5-((p- sulfophenyl)azo)-2-naphthalenesulfonic acid disodium salt results in increased cleavage of protein:
- Casp1 (PMID 38490351)

Interactions in context:
- [Tartrazine co-treated with metanil yellow co-treated with 6-hydroxy-5-((p- sulfophenyl)azo)-2-naphthalenesulfonic acid disodium salt] results in increased expression of ALB protein (PMID 26862277)
- Plant Extracts inhibits the reaction [6-hydroxy-5-((p- sulfophenyl)azo)-2-naphthalenesulfonic acid disodium salt results in increased activity of ALPL protein] (PMID 25183945)
- [6-hydroxy-5-((p- sulfophenyl)azo)-2-naphthalenesulfonic acid disodium salt co-treated with Methylnitrosourea] results in increased activity of CAT protein (PMID 39197506)
- [azo rubin S co-treated with 6-hydroxy-5-((p- sulfophenyl)azo)-2-naphthalenesulfonic acid disodium salt] results in decreased activity of CAT protein (PMID 34555984)
- coenzyme Q10 inhibits the reaction [6-hydroxy-5-((p- sulfophenyl)azo)-2-naphthalenesulfonic acid disodium salt results in increased expression of CAT mRNA] (PMID 38992260)
- [Tartrazine co-treated with metanil yellow co-treated with 6-hydroxy-5-((p- sulfophenyl)azo)-2-naphthalenesulfonic acid disodium salt] results in decreased activity of CAT protein (PMID 26862277)
- [ponceau 4R co-treated with Allura Red AC Dye co-treated with 6-hydroxy-5-((p- sulfophenyl)azo)-2-naphthalenesulfonic acid disodium salt co-treated with Tartrazine co-treated with Amaranth Dye co-treated with brilliant blue co-treated with Indigo Carmine co-treated with Erythrosine co-treated with azo rubin S] results in decreased expression of CHRNA4 protein (PMID 23429044)
- [ponceau 4R co-treated with Allura Red AC Dye co-treated with 6-hydroxy-5-((p- sulfophenyl)azo)-2-naphthalenesulfonic acid disodium salt co-treated with Tartrazine co-treated with Amaranth Dye co-treated with brilliant blue co-treated with Indigo Carmine co-treated with Erythrosine co-treated with azo rubin S] results in increased expression of CHRNB2 protein (PMID 23429044)
- [Erythrosine co-treated with ponceau 4R co-treated with Allura Red AC Dye co-treated with 6-hydroxy-5-((p- sulfophenyl)azo)-2-naphthalenesulfonic acid disodium salt co-treated with Tartrazine co-treated with Amaranth Dye co-treated with brilliant blue co-treated with azo rubin S co-treated with Indigo Carmine] affects the expression of CYP1A1 protein (PMID 27852938)
- [6-hydroxy-5-((p- sulfophenyl)azo)-2-naphthalenesulfonic acid disodium salt co-treated with Methylnitrosourea] results in increased expression of EGF mRNA (PMID 39197506)
- [6-hydroxy-5-((p- sulfophenyl)azo)-2-naphthalenesulfonic acid disodium salt co-treated with Methylnitrosourea] results in increased expression of ESR1 mRNA (PMID 39197506)
- [6-hydroxy-5-((p- sulfophenyl)azo)-2-naphthalenesulfonic acid disodium salt co-treated with Methylnitrosourea] results in increased expression of ESR1 protein (PMID 39197506)
- Plant Extracts inhibits the reaction [6-hydroxy-5-((p- sulfophenyl)azo)-2-naphthalenesulfonic acid disodium salt results in increased activity of GPT protein] (PMID 25183945)
- coenzyme Q10 inhibits the reaction [6-hydroxy-5-((p- sulfophenyl)azo)-2-naphthalenesulfonic acid disodium salt results in increased expression of GPX1 mRNA] (PMID 38992260)
- Plant Extracts inhibits the reaction [6-hydroxy-5-((p- sulfophenyl)azo)-2-naphthalenesulfonic acid disodium salt results in increased expression of GPX1 mRNA] (PMID 25183945)
- [Erythrosine co-treated with ponceau 4R co-treated with Allura Red AC Dye co-treated with 6-hydroxy-5-((p- sulfophenyl)azo)-2-naphthalenesulfonic acid disodium salt co-treated with Tartrazine co-treated with Amaranth Dye co-treated with brilliant blue co-treated with azo rubin S co-treated with Indigo Carmine] results in decreased expression of GRIN2A protein (PMID 31679476)
- [ponceau 4R co-treated with Allura Red AC Dye co-treated with 6-hydroxy-5-((p- sulfophenyl)azo)-2-naphthalenesulfonic acid disodium salt co-treated with Tartrazine co-treated with Amaranth Dye co-treated with brilliant blue co-treated with Indigo Carmine co-treated with Erythrosine co-treated with azo rubin S] results in decreased expression of GRIN2A protein (PMID 23429044)
- [ponceau 4R co-treated with Allura Red AC Dye co-treated with 6-hydroxy-5-((p- sulfophenyl)azo)-2-naphthalenesulfonic acid disodium salt co-treated with Tartrazine co-treated with Amaranth Dye co-treated with brilliant blue co-treated with Indigo Carmine co-treated with Erythrosine co-treated with azo rubin S] results in increased expression of GRIN2A protein (PMID 23429044)
- [Erythrosine co-treated with ponceau 4R co-treated with Allura Red AC Dye co-treated with 6-hydroxy-5-((p- sulfophenyl)azo)-2-naphthalenesulfonic acid disodium salt co-treated with Tartrazine co-treated with Amaranth Dye co-treated with brilliant blue co-treated with azo rubin S co-treated with Indigo Carmine] results in decreased expression of GRIN2B protein (PMID 31679476)
- [Erythrosine co-treated with ponceau 4R co-treated with Allura Red AC Dye co-treated with 6-hydroxy-5-((p- sulfophenyl)azo)-2-naphthalenesulfonic acid disodium salt co-treated with Tartrazine co-treated with Amaranth Dye co-treated with brilliant blue co-treated with azo rubin S co-treated with Indigo Carmine] results in decreased expression of GSTA1 protein (PMID 27852938)
- [Erythrosine co-treated with ponceau 4R co-treated with Allura Red AC Dye co-treated with 6-hydroxy-5-((p- sulfophenyl)azo)-2-naphthalenesulfonic acid disodium salt co-treated with Tartrazine co-treated with Amaranth Dye co-treated with brilliant blue co-treated with azo rubin S co-treated with Indigo Carmine] results in increased expression of GSTM1 protein (PMID 27852938)
- [Erythrosine co-treated with ponceau 4R co-treated with Allura Red AC Dye co-treated with 6-hydroxy-5-((p- sulfophenyl)azo)-2-naphthalenesulfonic acid disodium salt co-treated with Tartrazine co-treated with Amaranth Dye co-treated with brilliant blue co-treated with azo rubin S co-treated with Indigo Carmine] results in decreased expression of GSTT1 protein (PMID 27852938)
- [azo rubin S co-treated with 6-hydroxy-5-((p- sulfophenyl)azo)-2-naphthalenesulfonic acid disodium salt] results in increased secretion of IFNG protein (PMID 34555984)
- [azo rubin S co-treated with 6-hydroxy-5-((p- sulfophenyl)azo)-2-naphthalenesulfonic acid disodium salt] results in increased secretion of IL1B protein (PMID 34555984)
- [azo rubin S co-treated with 6-hydroxy-5-((p- sulfophenyl)azo)-2-naphthalenesulfonic acid disodium salt] results in increased secretion of IL6 protein (PMID 34555984)
- [Erythrosine co-treated with ponceau 4R co-treated with Allura Red AC Dye co-treated with 6-hydroxy-5-((p- sulfophenyl)azo)-2-naphthalenesulfonic acid disodium salt co-treated with Tartrazine co-treated with Amaranth Dye co-treated with brilliant blue co-treated with azo rubin S co-treated with Indigo Carmine] results in increased expression of MKI67 protein (PMID 24941295)
- [azo rubin S co-treated with 6-hydroxy-5-((p- sulfophenyl)azo)-2-naphthalenesulfonic acid disodium salt] results in increased expression of NOS2 mRNA (PMID 34555984)
- [azo rubin S co-treated with 6-hydroxy-5-((p- sulfophenyl)azo)-2-naphthalenesulfonic acid disodium salt] results in increased expression of NOS2 protein (PMID 34555984)
- [6-hydroxy-5-((p- sulfophenyl)azo)-2-naphthalenesulfonic acid disodium salt co-treated with Methylnitrosourea] results in increased expression of PCNA protein (PMID 39197506)
- [6-hydroxy-5-((p- sulfophenyl)azo)-2-naphthalenesulfonic acid disodium salt co-treated with Methylnitrosourea] results in increased expression of PGR protein (PMID 39197506)
- [6-hydroxy-5-((p- sulfophenyl)azo)-2-naphthalenesulfonic acid disodium salt co-treated with Methylnitrosourea] results in increased expression of PRL protein (PMID 39197506)
- [azo rubin S co-treated with 6-hydroxy-5-((p- sulfophenyl)azo)-2-naphthalenesulfonic acid disodium salt] results in increased expression of PTGS2 mRNA (PMID 34555984)
- [azo rubin S co-treated with 6-hydroxy-5-((p- sulfophenyl)azo)-2-naphthalenesulfonic acid disodium salt] results in increased expression of PTGS2 protein (PMID 34555984)
- [azo rubin S co-treated with 6-hydroxy-5-((p- sulfophenyl)azo)-2-naphthalenesulfonic acid disodium salt] results in increased expression of RELA mRNA (PMID 34555984)
- [azo rubin S co-treated with 6-hydroxy-5-((p- sulfophenyl)azo)-2-naphthalenesulfonic acid disodium salt] results in increased expression of RELA protein (PMID 34555984)
- coenzyme Q10 inhibits the reaction [6-hydroxy-5-((p- sulfophenyl)azo)-2-naphthalenesulfonic acid disodium salt results in increased expression of SOD1 mRNA] (PMID 38992260)
- Plant Extracts inhibits the reaction [6-hydroxy-5-((p- sulfophenyl)azo)-2-naphthalenesulfonic acid disodium salt results in increased expression of SOD1 mRNA] (PMID 25183945)
- coenzyme Q10 inhibits the reaction [6-hydroxy-5-((p- sulfophenyl)azo)-2-naphthalenesulfonic acid disodium salt results in decreased expression of STAR mRNA] (PMID 38992260)
- [azo rubin S co-treated with 6-hydroxy-5-((p- sulfophenyl)azo)-2-naphthalenesulfonic acid disodium salt] results in increased secretion of TNF protein (PMID 34555984)
- [Erythrosine co-treated with ponceau 4R co-treated with Allura Red AC Dye co-treated with 6-hydroxy-5-((p- sulfophenyl)azo)-2-naphthalenesulfonic acid disodium salt co-treated with Tartrazine co-treated with Amaranth Dye co-treated with brilliant blue co-treated with azo rubin S co-treated with Indigo Carmine] results in decreased expression of VIL1 protein (PMID 24941295)

Effects on cell and tissue processes:
- 6-hydroxy-5-((p- sulfophenyl)azo)-2-naphthalenesulfonic acid disodium salt results in increased apoptotic chromosome condensation, in Frontal Lobe, Pyramidal Cells (PMID 38489857)
- 6-hydroxy-5-((p- sulfophenyl)azo)-2-naphthalenesulfonic acid disodium salt results in increased apoptotic chromosome condensation, in Liver (PMID 30280050)
- 6-hydroxy-5-((p- sulfophenyl)azo)-2-naphthalenesulfonic acid disodium salt results in increased apoptotic chromosome condensation, in Kidney Tubules (PMID 30280050)
- [Tartrazine co-treated with metanil yellow co-treated with 6-hydroxy-5-((p- sulfophenyl)azo)-2-naphthalenesulfonic acid disodium salt] results in increased apoptotic chromosome condensation, in Liver (PMID 26862277)
- 6-hydroxy-5-((p- sulfophenyl)azo)-2-naphthalenesulfonic acid disodium salt affects biogenic amine metabolic process, in Frontal Lobe (PMID 38489857)
- 6-hydroxy-5-((p- sulfophenyl)azo)-2-naphthalenesulfonic acid disodium salt affects biogenic amine metabolic process, in Hippocampus (PMID 38489857)
- [6-hydroxy-5-((p- sulfophenyl)azo)-2-naphthalenesulfonic acid disodium salt affects biogenic amine metabolic process] which results in decreased abundance of Dopamine, in Frontal Lobe (PMID 38489857)
- [6-hydroxy-5-((p- sulfophenyl)azo)-2-naphthalenesulfonic acid disodium salt affects biogenic amine metabolic process] which results in decreased abundance of Serotonin, in Hippocampus (PMID 38489857)
- 6-hydroxy-5-((p- sulfophenyl)azo)-2-naphthalenesulfonic acid disodium salt affects brain development, in Prefrontal Cortex (PMID 35293019)
- [6-hydroxy-5-((p- sulfophenyl)azo)-2-naphthalenesulfonic acid disodium salt affects brain development] which results in increased glial cell proliferation, in Prefrontal Cortex, Neuroglia (PMID 35293019)
- [6-hydroxy-5-((p- sulfophenyl)azo)-2-naphthalenesulfonic acid disodium salt affects brain development] which results in increased neuron death, in Prefrontal Cortex (PMID 35293019)
- 6-hydroxy-5-((p- sulfophenyl)azo)-2-naphthalenesulfonic acid disodium salt results in decreased catalase activity, in Frontal Lobe (PMID 38489857)
- 6-hydroxy-5-((p- sulfophenyl)azo)-2-naphthalenesulfonic acid disodium salt results in decreased catalase activity, in Cerebellum (PMID 38489857)
- 6-hydroxy-5-((p- sulfophenyl)azo)-2-naphthalenesulfonic acid disodium salt results in decreased catalase activity, in Hippocampus (PMID 38489857)
- [6-hydroxy-5-((p- sulfophenyl)azo)-2-naphthalenesulfonic acid disodium salt results in decreased catalase activity] which results in decreased activity of CAT protein, in Frontal Lobe (PMID 38489857)
- [6-hydroxy-5-((p- sulfophenyl)azo)-2-naphthalenesulfonic acid disodium salt results in decreased catalase activity] which results in decreased activity of CAT protein, in Cerebellum (PMID 38489857)
- [6-hydroxy-5-((p- sulfophenyl)azo)-2-naphthalenesulfonic acid disodium salt results in decreased catalase activity] which results in decreased activity of CAT protein, in Hippocampus (PMID 38489857)
- 6-hydroxy-5-((p- sulfophenyl)azo)-2-naphthalenesulfonic acid disodium salt affects cerebellar Purkinje cell layer structural organization, in Cerebellum, Purkinje Cells (PMID 38489857)
- [brilliant blue co-treated with Indigo Carmine co-treated with Amaranth Dye co-treated with Erythrosine co-treated with Tartrazine co-treated with 6-hydroxy-5-((p- sulfophenyl)azo)-2-naphthalenesulfonic acid disodium salt] results in decreased choline transport, in Brain (PMID 39341)
- [Erythrosine co-treated with ponceau 4R co-treated with Allura Red AC Dye co-treated with 6-hydroxy-5-((p- sulfophenyl)azo)-2-naphthalenesulfonic acid disodium salt co-treated with Tartrazine co-treated with Amaranth Dye co-treated with brilliant blue co-treated with azo rubin S co-treated with Indigo Carmine] affects cilium organization, in Larynx, Trachea (PMID 24941295)
- 6-hydroxy-5-((p- sulfophenyl)azo)-2-naphthalenesulfonic acid disodium salt results in increased collagen fibril organization, in Liver (PMID 30280050)
- [Tartrazine co-treated with metanil yellow co-treated with 6-hydroxy-5-((p- sulfophenyl)azo)-2-naphthalenesulfonic acid disodium salt] results in increased collagen fibril organization, in Liver (PMID 26862277)
- 6-hydroxy-5-((p- sulfophenyl)azo)-2-naphthalenesulfonic acid disodium salt affects creatinine metabolic process, in Serum (PMID 30280050)
- [6-hydroxy-5-((p- sulfophenyl)azo)-2-naphthalenesulfonic acid disodium salt affects creatinine metabolic process] which results in increased abundance of Creatinine, in Serum (PMID 30280050)
- 6-hydroxy-5-((p- sulfophenyl)azo)-2-naphthalenesulfonic acid disodium salt results in increased DNA catabolic process, endonucleolytic, in Leukocytes (PMID 30280050)
- 6-hydroxy-5-((p- sulfophenyl)azo)-2-naphthalenesulfonic acid disodium salt affects dopamine metabolic process, in Frontal Lobe (PMID 38489857)
- [6-hydroxy-5-((p- sulfophenyl)azo)-2-naphthalenesulfonic acid disodium salt affects dopamine metabolic process] which results in decreased abundance of Dopamine, in Frontal Lobe (PMID 38489857)
- 6-hydroxy-5-((p- sulfophenyl)azo)-2-naphthalenesulfonic acid disodium salt affects estrogen metabolic process, in Serum (PMID 39197506)
- [6-hydroxy-5-((p- sulfophenyl)azo)-2-naphthalenesulfonic acid disodium salt affects estrogen metabolic process] which results in increased abundance of Estrogens, in Serum (PMID 39197506)
- [6-hydroxy-5-((p- sulfophenyl)azo)-2-naphthalenesulfonic acid disodium salt co-treated with Methylnitrosourea] affects estrogen metabolic process, in Serum (PMID 39197506)
- [[6-hydroxy-5-((p- sulfophenyl)azo)-2-naphthalenesulfonic acid disodium salt co-treated with Methylnitrosourea] affects estrogen metabolic process] which results in increased abundance of Estrogens, in Serum (PMID 39197506)
- [brilliant blue co-treated with Indigo Carmine co-treated with Amaranth Dye co-treated with Erythrosine co-treated with Tartrazine co-treated with 6-hydroxy-5-((p- sulfophenyl)azo)-2-naphthalenesulfonic acid disodium salt] results in decreased gamma-aminobutyric acid import, in Brain (PMID 39341)
- 6-hydroxy-5-((p- sulfophenyl)azo)-2-naphthalenesulfonic acid disodium salt results in increased glial cell proliferation, in Prefrontal Cortex, Neuroglia (PMID 35293019)
- coenzyme Q10 inhibits the reaction [6-hydroxy-5-((p- sulfophenyl)azo)-2-naphthalenesulfonic acid disodium salt results in increased glial cell proliferation], in Prefrontal Cortex, Neuroglia (PMID 35293019)
- 6-hydroxy-5-((p- sulfophenyl)azo)-2-naphthalenesulfonic acid disodium salt affects glutathione-disulfide reductase (NADPH) activity, in Frontal Lobe (PMID 38489857)
- [6-hydroxy-5-((p- sulfophenyl)azo)-2-naphthalenesulfonic acid disodium salt affects glutathione-disulfide reductase (NADPH) activity] which results in decreased activity of GSR protein, in Frontal Lobe (PMID 38489857)
- 6-hydroxy-5-((p- sulfophenyl)azo)-2-naphthalenesulfonic acid disodium salt affects glutathione metabolic process, in Mammary Glands, Animal (PMID 39197506)
- [6-hydroxy-5-((p- sulfophenyl)azo)-2-naphthalenesulfonic acid disodium salt affects glutathione metabolic process] which results in increased abundance of Glutathione, in Mammary Glands, Animal (PMID 39197506)
- 6-hydroxy-5-((p- sulfophenyl)azo)-2-naphthalenesulfonic acid disodium salt affects the reaction [[Methylnitrosourea affects glutathione metabolic process] which results in increased abundance of Glutathione], in Mammary Glands, Animal (PMID 39197506)
